# Succinate dehydrogenase, prokaryotes
KEGG module M00149
Class: Pathway modules > Energy metabolism > ATP synthesis

[Reaction steps]
Step 1: Succinate + Quinone => Fumarate + Hydroquinone. Quinone + Succinate <=> Hydroquinone + Fumarate (R02164, EC 1.3.5.1); catalysed by succinate dehydrogenase flavoprotein subunit (sdhA, frdA, K00239), succinate dehydrogenase iron-sulfur subunit (sdhB, frdB, K00240), succinate dehydrogenase cytochrome b subunit (sdhC, frdC, K00241), succinate dehydrogenase membrane anchor subunit (sdhD, frdD, K00242), succinate dehydrogenase subunit D (sdhD, frdD, K18859), succinate dehydrogenase subunit D (sdhD, frdD, K18860). Genes: E. coli sdhA, sdhB, sdhC, sdhD.

[Required orthologs, block by block]
Step 1: complex of succinate dehydrogenase cytochrome b subunit (sdhC, frdC, K00241) + [succinate dehydrogenase membrane anchor subunit (sdhD, frdD, K00242) or succinate dehydrogenase subunit D (sdhD, frdD, K18859) or succinate dehydrogenase subunit D (sdhD, frdD, K18860)] + succinate dehydrogenase flavoprotein subunit (sdhA, frdA, K00239) + succinate dehydrogenase iron-sulfur subunit (sdhB, frdB, K00240)

[Logical definition]
K00241+(K00242,K18859,K18860)+K00239+K00240

[Organisms with the complete set]
- 5173 genomes: Bacteria 4862, Archaea 223, Other 88
- Including Escherichia coli K-12 MG1655

[Pathways]
- Oxidative phosphorylation (map00190)
- Metabolic pathways (map01100)
